boric acid
Rattus norvegicus, Comparative Toxicogenomics Database, MeSH C032688

Boric acid results in increased expression of protein:
- Alpl, Got1, Gpt (PMID 37045926)
- Pcna (PMID 17943231)

Boric acid results in increased expression of mRNA:
- Nfkb1, Tlr2, Tlr4, Tnf (PMID 37045926)

Boric acid results in decreased expression of protein:
- Cat, Sod1 (PMID 37045926)

Boric acid affects the expression of mRNA:
- Hoxa6, Hoxc6 (PMID 12749385)

Interactions in context:
- boric acid inhibits the reaction [amyloid beta-protein (1-42) results in increased expression of ACSL4 mRNA] (PMID 38108610)
- boric acid inhibits the reaction [amyloid beta-protein (1-42) results in increased expression of ACSL4 protein] (PMID 38108610)
- [boric acid results in increased abundance of Boron] which affects the expression of BAX mRNA (PMID 33137424)
- [boric acid results in increased abundance of Boron] which affects the expression of BAX protein (PMID 33137424)
- [boric acid results in increased abundance of Boron] which results in decreased expression of BCL2 mRNA (PMID 33137424)
- [boric acid results in increased abundance of Boron] which results in decreased expression of BCL2 protein (PMID 33137424)
- [boric acid co-treated with Arsenic Trioxide] affects the activity of CAT protein (PMID 26184899)
- boric acid inhibits the reaction [Acrylamide results in increased activity of CAT protein] (PMID 29913234)
- [boric acid results in increased abundance of Boron] inhibits the reaction [bisphenol A results in decreased activity of CAT protein] (PMID 30997025)
- [boric acid results in increased abundance of Boron] inhibits the reaction [Acetaminophen results in increased expression of CST3 protein] (PMID 35020164)
- [boric acid results in increased abundance of Boron] inhibits the reaction [bisphenol A results in increased expression of GPT protein] (PMID 30997025)
- boric acid inhibits the reaction [amyloid beta-protein (1-42) results in decreased expression of GPX4 mRNA] (PMID 38108610)
- boric acid inhibits the reaction [amyloid beta-protein (1-42) results in decreased expression of GPX4 protein] (PMID 38108610)
- [boric acid results in increased abundance of Boron] inhibits the reaction [Acetaminophen results in increased expression of HAVCR1 protein] (PMID 35020164)
- boric acid inhibits the reaction [Acrylamide results in increased expression of IFNG mRNA] (PMID 29913234)
- boric acid inhibits the reaction [Arsenic Trioxide results in increased expression of IFNG mRNA] (PMID 30368975)
- boric acid inhibits the reaction [Arsenic Trioxide results in increased expression of IFNG protein] (PMID 30368975)
- [boric acid results in increased abundance of Boron] promotes the reaction [4-(6-bromo-1,3-benzodioxol-5-yl)-3a,4,5,9b-3H-cyclopenta(c)quinoline results in decreased secretion of IFNG protein] (PMID 33137424)
- [boric acid results in increased abundance of Boron] which affects the secretion of IFNG protein (PMID 33137424)
- [Food Preservatives results in increased abundance of boric acid] which results in increased expression of IFNG mRNA (PMID 32179172)
- [boric acid results in increased abundance of Boron] inhibits the reaction [bisphenol A results in decreased expression of IL10 mRNA] (PMID 30997025)
- [Food Preservatives results in increased abundance of boric acid] which results in increased expression of IL10 mRNA (PMID 32179172)
- [boric acid results in increased abundance of Boron] inhibits the reaction [Acetaminophen results in increased expression of IL18 protein] (PMID 35020164)
- boric acid inhibits the reaction [Acrylamide results in increased expression of IL1B mRNA] (PMID 29913234)
- boric acid inhibits the reaction [Arsenic Trioxide results in increased expression of IL1B mRNA] (PMID 30368975)
- boric acid inhibits the reaction [Arsenic Trioxide results in increased expression of IL1B protein] (PMID 30368975)
- [boric acid results in increased abundance of Boron] inhibits the reaction [bisphenol A results in increased expression of IL1B mRNA] (PMID 30997025)
- [Food Preservatives results in increased abundance of boric acid] which results in increased expression of IL1B mRNA (PMID 32179172)
- [boric acid results in increased abundance of Boron] promotes the reaction [4-(6-bromo-1,3-benzodioxol-5-yl)-3a,4,5,9b-3H-cyclopenta(c)quinoline results in decreased secretion of IL2 protein] (PMID 33137424)
- [boric acid results in increased abundance of Boron] which results in decreased secretion of IL2 protein (PMID 33137424)
- [boric acid results in increased abundance of Boron] which affects the secretion of IL4 protein (PMID 33137424)
- [boric acid results in increased abundance of Boron] inhibits the reaction [bisphenol A results in increased expression of IL6 mRNA] (PMID 30997025)
- [Food Preservatives results in increased abundance of boric acid] which results in increased expression of IL6 mRNA (PMID 32179172)
- [boric acid results in increased abundance of Boron] promotes the reaction [4-(6-bromo-1,3-benzodioxol-5-yl)-3a,4,5,9b-3H-cyclopenta(c)quinoline results in decreased expression of PCNA protein] (PMID 33137424)
- [boric acid results in increased abundance of Boron] which affects the expression of PCNA protein (PMID 33137424)
- [boric acid results in increased abundance of Boron] which results in decreased expression of PCNA mRNA (PMID 33137424)
- boric acid inhibits the reaction [Acrylamide results in increased expression of RELA mRNA] (PMID 29913234)
- boric acid inhibits the reaction [Arsenic Trioxide results in increased expression of RELA mRNA] (PMID 30368975)
- boric acid inhibits the reaction [Arsenic Trioxide results in increased expression of RELA protein] (PMID 30368975)
- boric acid inhibits the reaction [amyloid beta-protein (1-42) results in increased expression of TFRC mRNA] (PMID 38108610)
- boric acid inhibits the reaction [amyloid beta-protein (1-42) results in increased expression of TFRC protein] (PMID 38108610)
- boric acid inhibits the reaction [Acrylamide results in increased expression of TNF mRNA] (PMID 29913234)
- boric acid inhibits the reaction [Arsenic Trioxide results in increased expression of TNF mRNA] (PMID 30368975)
- boric acid inhibits the reaction [Arsenic Trioxide results in increased expression of TNF protein] (PMID 30368975)
- [boric acid results in increased abundance of Boron] inhibits the reaction [bisphenol A results in increased expression of TNF mRNA] (PMID 30997025)
- [Food Preservatives results in increased abundance of boric acid] which results in increased expression of TNF mRNA (PMID 32179172)

Effects on cell and tissue processes:
- [boric acid results in increased abundance of Boron] promotes the reaction [4-(6-bromo-1,3-benzodioxol-5-yl)-3a,4,5,9b-3H-cyclopenta(c)quinoline results in increased apoptotic process], in Spleen, Lymphocytes (PMID 33137424)
- [boric acid results in increased abundance of Boron] which results in increased apoptotic process, in Spleen, Lymphocytes (PMID 33137424)
- boric acid inhibits the reaction [Arsenic Trioxide results in decreased cell redox homeostasis], in Plasma (PMID 30368975)
- boric acid inhibits the reaction [[Arsenic Trioxide results in decreased cell redox homeostasis] which results in decreased abundance of Antioxidants], in Plasma (PMID 30368975)
- boric acid inhibits the reaction [[Arsenic Trioxide results in decreased cell redox homeostasis] which results in increased abundance of Oxidants], in Plasma (PMID 30368975)
- boric acid inhibits the reaction [[amyloid beta-protein (1-42) affects cellular iron ion homeostasis] which results in increased abundance of Iron], in Brain, Synaptosomes (PMID 38108610)
- [boric acid results in increased abundance of Boron] inhibits the reaction [bisphenol A results in increased cholesterol biosynthetic process], in Plasma (PMID 30997025)
- boric acid inhibits the reaction [Acrylamide results in decreased cholesterol homeostasis], in Plasma (PMID 29913234)
- boric acid inhibits the reaction [[Acrylamide results in decreased cholesterol homeostasis] which results in increased abundance of Cholesterol], in Plasma (PMID 29913234)
- boric acid inhibits the reaction [Arsenic Trioxide results in decreased cholesterol homeostasis], in Plasma (PMID 30368975)
- boric acid inhibits the reaction [[Arsenic Trioxide results in decreased cholesterol homeostasis] which results in increased abundance of Cholesterol], in Plasma (PMID 30368975)
- boric acid inhibits the reaction [Acrylamide results in decreased creatinine metabolic process], in Plasma (PMID 29913234)
- boric acid inhibits the reaction [[Acrylamide results in decreased creatinine metabolic process] which results in increased abundance of Creatinine], in Plasma (PMID 29913234)
- boric acid inhibits the reaction [Arsenic Trioxide results in decreased creatinine metabolic process], in Plasma (PMID 30368975)
- boric acid inhibits the reaction [[Arsenic Trioxide results in decreased creatinine metabolic process] which results in increased abundance of Creatinine], in Plasma (PMID 30368975)
- [boric acid results in increased abundance of Boron] inhibits the reaction [[Acetaminophen affects creatinine metabolic process] which results in increased abundance of Creatinine], in Serum (PMID 35020164)
- [boric acid results in increased abundance of Boron] inhibits the reaction [[bisphenol A results in increased creatinine metabolic process] which results in increased abundance of Creatinine], in Plasma (PMID 30997025)
- [boric acid results in increased abundance of Boron] which affects developmental growth (PMID 32392305)
- boric acid inhibits the reaction [[amyloid beta-protein (1-42) results in increased DNA modification] which results in increased abundance of 8-Hydroxy-2'-Deoxyguanosine], in Brain, Synaptosomes (PMID 38108610)
- [boric acid results in increased abundance of Boron] inhibits the reaction [bisphenol A results in increased gluconeogenesis], in Plasma (PMID 30997025)
- boric acid inhibits the reaction [Acrylamide results in decreased glucose homeostasis], in Plasma (PMID 29913234)
- boric acid inhibits the reaction [[Acrylamide results in decreased glucose homeostasis] which results in increased abundance of Blood Glucose], in Plasma (PMID 29913234)
- boric acid inhibits the reaction [Arsenic Trioxide results in decreased glucose homeostasis], in Plasma (PMID 30368975)
- boric acid inhibits the reaction [[Arsenic Trioxide results in decreased glucose homeostasis] which results in increased abundance of Blood Glucose], in Plasma (PMID 30368975)
- [boric acid results in increased abundance of Boron] inhibits the reaction [bisphenol A results in decreased glutathione biosynthetic process], in Blood (PMID 30997025)
- [boric acid results in increased abundance of Boron] inhibits the reaction [bisphenol A results in decreased glutathione biosynthetic process], in Lung (PMID 30997025)
- [boric acid results in increased abundance of Boron] inhibits the reaction [bisphenol A results in decreased glutathione biosynthetic process], in Heart (PMID 30997025)
- [boric acid results in increased abundance of Boron] inhibits the reaction [bisphenol A results in decreased glutathione biosynthetic process], in Kidney (PMID 30997025)
- [boric acid results in increased abundance of Boron] inhibits the reaction [bisphenol A results in decreased glutathione biosynthetic process], in Liver (PMID 30997025)
- [boric acid results in increased abundance of Boron] inhibits the reaction [bisphenol A results in decreased glutathione biosynthetic process], in Brain (PMID 30997025)
- [boric acid results in increased abundance of Boron] inhibits the reaction [bisphenol A results in decreased glutathione biosynthetic process], in Testis (PMID 30997025)
- [boric acid co-treated with Arsenic Trioxide] results in increased glutathione metabolic process, in Liver (PMID 26184899)
- [boric acid co-treated with Arsenic Trioxide] results in increased glutathione metabolic process, in Brain (PMID 26184899)
- [[boric acid co-treated with Arsenic Trioxide] results in increased glutathione metabolic process] which results in increased abundance of Glutathione, in Liver (PMID 26184899)
- [[boric acid co-treated with Arsenic Trioxide] results in increased glutathione metabolic process] which results in increased abundance of Glutathione, in Brain (PMID 26184899)
- boric acid inhibits the reaction [Acrylamide results in increased glutathione metabolic process], in Blood (PMID 29913234)
- boric acid inhibits the reaction [Acrylamide results in increased glutathione metabolic process], in Kidney (PMID 29913234)
- boric acid inhibits the reaction [Acrylamide results in increased glutathione metabolic process], in Liver (PMID 29913234)
- boric acid inhibits the reaction [Acrylamide results in increased glutathione metabolic process], in Brain (PMID 29913234)
- boric acid inhibits the reaction [Acrylamide results in increased glutathione metabolic process], in Lung (PMID 29913234)
- boric acid inhibits the reaction [[Acrylamide results in increased glutathione metabolic process] which results in decreased abundance of Glutathione], in Blood (PMID 29913234)
- boric acid inhibits the reaction [[Acrylamide results in increased glutathione metabolic process] which results in decreased abundance of Glutathione], in Kidney (PMID 29913234)
- boric acid inhibits the reaction [[Acrylamide results in increased glutathione metabolic process] which results in decreased abundance of Glutathione], in Liver (PMID 29913234)
- boric acid inhibits the reaction [[Acrylamide results in increased glutathione metabolic process] which results in decreased abundance of Glutathione], in Brain (PMID 29913234)
- boric acid inhibits the reaction [[Acrylamide results in increased glutathione metabolic process] which results in decreased abundance of Glutathione], in Lung (PMID 29913234)
- boric acid inhibits the reaction [[amyloid beta-protein (1-42) affects glutathione metabolic process] which results in decreased abundance of Glutathione], in Brain, Synaptosomes (PMID 38108610)
- boric acid inhibits the reaction [Arsenic Trioxide results in increased glutathione metabolic process], in Liver (PMID 26184899)
- boric acid inhibits the reaction [Arsenic Trioxide results in increased glutathione metabolic process], in Kidney (PMID 26184899)
- boric acid inhibits the reaction [Arsenic Trioxide results in increased glutathione metabolic process], in Heart (PMID 26184899)
- boric acid inhibits the reaction [[Arsenic Trioxide results in increased glutathione metabolic process] which results in decreased abundance of Glutathione], in Liver (PMID 26184899)
- boric acid inhibits the reaction [[Arsenic Trioxide results in increased glutathione metabolic process] which results in decreased abundance of Glutathione], in Kidney (PMID 26184899)
- boric acid inhibits the reaction [[Arsenic Trioxide results in increased glutathione metabolic process] which results in decreased abundance of Glutathione], in Heart (PMID 26184899)
- [boric acid results in increased abundance of Boron] which affects IgG immunoglobulin complex, in Spleen, Lymphocytes (PMID 33137424)
- [boric acid results in increased abundance of Boron] inhibits the reaction [[bisphenol A results in increased lipid catabolic process] which results in increased abundance of Malondialdehyde], in Blood (PMID 30997025)
- [boric acid results in increased abundance of Boron] inhibits the reaction [[bisphenol A results in increased lipid catabolic process] which results in increased abundance of Malondialdehyde], in Kidney (PMID 30997025)
- [boric acid results in increased abundance of Boron] inhibits the reaction [[bisphenol A results in increased lipid catabolic process] which results in increased abundance of Malondialdehyde], in Liver (PMID 30997025)
- [boric acid results in increased abundance of Boron] inhibits the reaction [[bisphenol A results in increased lipid catabolic process] which results in increased abundance of Malondialdehyde], in Heart (PMID 30997025)
- [boric acid results in increased abundance of Boron] inhibits the reaction [[bisphenol A results in increased lipid catabolic process] which results in increased abundance of Malondialdehyde], in Brain (PMID 30997025)
- [boric acid results in increased abundance of Boron] inhibits the reaction [[bisphenol A results in increased lipid catabolic process] which results in increased abundance of Malondialdehyde], in Lung (PMID 30997025)
- [boric acid results in increased abundance of Boron] inhibits the reaction [[bisphenol A results in increased lipid catabolic process] which results in increased abundance of Malondialdehyde], in Testis (PMID 30997025)
- boric acid inhibits the reaction [Acrylamide results in increased lipid oxidation], in Blood (PMID 29913234)
- boric acid inhibits the reaction [Acrylamide results in increased lipid oxidation], in Kidney (PMID 29913234)
- boric acid inhibits the reaction [Acrylamide results in increased lipid oxidation], in Liver (PMID 29913234)
- boric acid inhibits the reaction [Acrylamide results in increased lipid oxidation], in Brain (PMID 29913234)
- boric acid inhibits the reaction [Acrylamide results in increased lipid oxidation], in Lung (PMID 29913234)
- boric acid inhibits the reaction [Acrylamide results in increased lipid oxidation], in Testis (PMID 29913234)
- boric acid inhibits the reaction [[Acrylamide results in increased lipid oxidation] which results in increased abundance of Malondialdehyde], in Blood (PMID 29913234)
- boric acid inhibits the reaction [[Acrylamide results in increased lipid oxidation] which results in increased abundance of Malondialdehyde], in Kidney (PMID 29913234)
- boric acid inhibits the reaction [[Acrylamide results in increased lipid oxidation] which results in increased abundance of Malondialdehyde], in Liver (PMID 29913234)
- boric acid inhibits the reaction [[Acrylamide results in increased lipid oxidation] which results in increased abundance of Malondialdehyde], in Brain (PMID 29913234)
- boric acid inhibits the reaction [[Acrylamide results in increased lipid oxidation] which results in increased abundance of Malondialdehyde], in Lung (PMID 29913234)
- boric acid inhibits the reaction [[Acrylamide results in increased lipid oxidation] which results in increased abundance of Malondialdehyde], in Testis (PMID 29913234)
- boric acid inhibits the reaction [[amyloid beta-protein (1-42) results in increased lipid oxidation] which results in increased abundance of Malondialdehyde], in Brain, Synaptosomes (PMID 38108610)
- boric acid inhibits the reaction [Arsenic Trioxide results in increased lipid oxidation], in Blood (PMID 26184899)
- boric acid inhibits the reaction [Arsenic Trioxide results in increased lipid oxidation], in Liver (PMID 26184899)
- boric acid inhibits the reaction [Arsenic Trioxide results in increased lipid oxidation], in Kidney (PMID 26184899)
- boric acid inhibits the reaction [Arsenic Trioxide results in increased lipid oxidation], in Heart (PMID 26184899)
- boric acid inhibits the reaction [Arsenic Trioxide results in increased lipid oxidation], in Brain (PMID 26184899)
- boric acid inhibits the reaction [[Arsenic Trioxide results in increased lipid oxidation] which results in increased abundance of Malondialdehyde], in Blood (PMID 26184899)
- boric acid inhibits the reaction [[Arsenic Trioxide results in increased lipid oxidation] which results in increased abundance of Malondialdehyde], in Liver (PMID 26184899)
- boric acid inhibits the reaction [[Arsenic Trioxide results in increased lipid oxidation] which results in increased abundance of Malondialdehyde], in Kidney (PMID 26184899)
- boric acid inhibits the reaction [[Arsenic Trioxide results in increased lipid oxidation] which results in increased abundance of Malondialdehyde], in Heart (PMID 26184899)
- boric acid inhibits the reaction [[Arsenic Trioxide results in increased lipid oxidation] which results in increased abundance of Malondialdehyde], in Brain (PMID 26184899)
- [boric acid results in increased abundance of Boron] which affects lymphocyte proliferation, in Spleen, Lymphocytes (PMID 33137424)
- boric acid results in increased negative regulation of glutathione biosynthetic process, in Liver (PMID 37045926)
- [Food Preservatives results in increased abundance of boric acid] which results in increased negative regulation of humoral immune response mediated by circulating immunoglobulin, in Serum (PMID 32179172)
- [Food Preservatives results in increased abundance of boric acid] which results in increased negative regulation of innate immune response, in Serum (PMID 32179172)
- [Food Preservatives results in increased abundance of boric acid] which results in increased negative regulation of lysozyme activity, in Serum (PMID 32179172)
- [Food Preservatives results in increased abundance of boric acid] which results in increased negative regulation of phagocytosis, in Serum, Neutrophils (PMID 32179172)
- boric acid results in increased positive regulation of inflammatory response, in Liver, Portal System (PMID 37045926)
- [[Food Preservatives results in increased abundance of boric acid] which results in increased positive regulation of interleukin-4 production] which results in increased secretion of IL4 protein, in Serum (PMID 32179172)
- boric acid results in increased positive regulation of lipid catabolic process, in Liver, Kidney (PMID 37045926)
- boric acid results in increased positive regulation of monocyte extravasation, in Liver, Portal System (PMID 37045926)
- [boric acid co-treated with Arsenic Trioxide] results in decreased positive regulation of superoxide dismutase activity, in Kidney (PMID 26184899)
- [boric acid co-treated with Arsenic Trioxide] results in decreased positive regulation of superoxide dismutase activity, in Brain (PMID 26184899)
- boric acid inhibits the reaction [Acrylamide results in increased positive regulation of superoxide dismutase activity], in Blood (PMID 29913234)
- boric acid inhibits the reaction [Acrylamide results in increased positive regulation of superoxide dismutase activity], in Kidney (PMID 29913234)
- boric acid inhibits the reaction [Acrylamide results in increased positive regulation of superoxide dismutase activity], in Liver (PMID 29913234)
- boric acid inhibits the reaction [Acrylamide results in increased positive regulation of superoxide dismutase activity], in Heart (PMID 29913234)
- boric acid inhibits the reaction [Acrylamide results in increased positive regulation of superoxide dismutase activity], in Brain (PMID 29913234)
- boric acid inhibits the reaction [Acrylamide results in increased positive regulation of superoxide dismutase activity], in Lung (PMID 29913234)
- boric acid inhibits the reaction [Acrylamide results in increased positive regulation of superoxide dismutase activity], in Testis (PMID 29913234)
- boric acid inhibits the reaction [Acrylamide results in decreased regulation of plasma lipoprotein particle levels], in Plasma (PMID 29913234)
- boric acid results in decreased sprouting angiogenesis, in Aorta (PMID 27206737)
- [boric acid results in increased abundance of Boron] inhibits the reaction [bisphenol A results in decreased superoxide dismutase activity], in Erythrocytes (PMID 30997025)
- [boric acid results in increased abundance of Boron] inhibits the reaction [bisphenol A results in decreased superoxide dismutase activity], in Lung (PMID 30997025)
- [boric acid results in increased abundance of Boron] inhibits the reaction [bisphenol A results in decreased superoxide dismutase activity], in Liver (PMID 30997025)
- [boric acid results in increased abundance of Boron] inhibits the reaction [bisphenol A results in decreased superoxide dismutase activity], in Brain (PMID 30997025)
- [boric acid results in increased abundance of Boron] inhibits the reaction [bisphenol A results in decreased superoxide dismutase activity], in Testis (PMID 30997025)
- [boric acid results in increased abundance of Boron] inhibits the reaction [bisphenol A results in decreased superoxide dismutase activity], in Heart (PMID 30997025)
- [boric acid results in increased abundance of Boron] inhibits the reaction [bisphenol A results in decreased superoxide dismutase activity], in Kidney (PMID 30997025)
- [boric acid results in increased abundance of Boron] inhibits the reaction [bisphenol A results in increased triglyceride biosynthetic process], in Plasma (PMID 30997025)
- boric acid inhibits the reaction [Acrylamide results in decreased triglyceride homeostasis], in Plasma (PMID 29913234)
- boric acid inhibits the reaction [[Acrylamide results in decreased triglyceride homeostasis] which results in increased abundance of Triglycerides], in Plasma (PMID 29913234)
- boric acid inhibits the reaction [Arsenic Trioxide results in decreased triglyceride homeostasis], in Plasma (PMID 30368975)
- boric acid inhibits the reaction [[Arsenic Trioxide results in decreased triglyceride homeostasis] which results in increased abundance of Triglycerides], in Plasma (PMID 30368975)
- boric acid inhibits the reaction [Acrylamide results in decreased urate metabolic process], in Plasma (PMID 29913234)
- boric acid inhibits the reaction [[Acrylamide results in decreased urate metabolic process] which results in increased abundance of Urea], in Plasma (PMID 29913234)
- boric acid inhibits the reaction [Arsenic Trioxide results in decreased urate metabolic process], in Plasma (PMID 30368975)
- boric acid inhibits the reaction [[Arsenic Trioxide results in decreased urate metabolic process] which results in increased abundance of Urea], in Plasma (PMID 30368975)
